MNXR205716: reaction in the MetaNetX namespace

Reaction: Peptidylproline-(Omega=0) (MNXM1563828) = Peptidylproline-(Omega=180) (MNXM1563829)
Mass and charge balanced.
Compounds:
- Peptidylproline-(Omega=0) (MNXM1563828; vmhM:M02709), C6H7NO2*2, charge 0, SMILES [*]C(=O)[C@@H]1CCCN1C([*])=O
- Peptidylproline-(Omega=180) (MNXM1563829; vmhM:M02710), C6H7NO2*2, charge 0, SMILES [*]C(=O)[C@@H]1CCCN1C([*])=O

The same reaction in each source database:
- VMH HMR_9492: Peptidylproline-(Omega=0) => Peptidylproline-(Omega=180)
